Organism: Homo sapiens
Source: DisGeNet, disease

Members (2):
RRM2B, TYMP

Category: Mitochondrial Neurogastrointestinal Encephalopathy Syndrome, Rrm2b-Related